superpathway of anthocyanin biosynthesis (from cyanidin and cyanidin 3-O-glucoside)

15 reactions in ModelSEED biochemistry, ordered through shared intermediates.

1. UDP-glucose:anthocyanidin 3-O-D-glucosyltransferase (rxn04390): UDP-glucose + IdB 1027 <=> UDP + Cyanidin 3-O-glucoside. EC 2.4.1.115
2. R07878 (rxn07668): UDP-glucose + Cyanidin 3-O-glucoside <=> UDP + H+ + Cyanidin 3-O-sophoroside. EC 2.4.1.-; dG'0 -1.4 +/- 0.6 kcal/mol (eQuilibrator)
3. RXN-8176.c (rxn24664): Cyanidin 3-O-glucoside + UDP-GLUCOSE <=> UDP + H+ + Cyanidin 3-O-sophoroside. EC 2.4.1.-; dG'0 -2.1 +/- 0.5 kcal/mol (eQuilibrator)
4. RXN-8005.c (rxn24556): IdB 1027 + UDP-GLUCOSE <=> UDP + H+ + cyanidin 5-O-beta-D-glucoside. EC 2.4.1.-; dG'0 -19.6 +/- 0.4 kcal/mol (eQuilibrator)
5. RXN-8006.c (rxn24558): cyanidin 5-O-beta-D-glucoside + UDP-GLUCOSE => UDP + cyanidin-3,5-diglucoside. EC 2.4.1.-
6. RXN-8170.c (rxn24662): 4-Coumaroyl-CoA + cyanidin-3,5-diglucoside <=> CoA + Shisonin. EC 2.3.1.-; dG'0 -1.3 +/- 0.6 kcal/mol (eQuilibrator)
7. malonyl-CoA:cyanidin-3-O-(6-caffeoyl-beta-D-glucoside)-5-O-beta-D-glucoside 6'''-O-malonyltransferase (rxn07700): Malonyl-CoA + Shisonin <=> CoA + Malonylshisonin. EC 2.3.1.172; dG'0 0.7 +/- 0.6 kcal/mol (eQuilibrator)
8. RXN1F-775.c (rxn26529): IdB 1027 + UDP-GLUCOSE <=> UDP + Cyanidin 3-O-glucoside. EC 2.4.1.115
9. RXN-8169.c (rxn24660): Cyanidin 3-O-glucoside + UDP-GLUCOSE => UDP + H+ + cyanidin-3,5-diglucoside. EC 2.4.1.-; dG'0 -18.9 +/- 0.4 kcal/mol (eQuilibrator)
10. RXN-8005.c.metaexp.CPD-12575 (rxn37342): UDP-glucose + IdB 1027 <=> UDP + H+ + cyanidin 5-O-beta-D-glucoside. EC 2.4.1.-; dG'0 -19.0 +/- 0.5 kcal/mol (eQuilibrator)
11. RXN-8006.c.metaexp.CPD-12575 (rxn37343): UDP-glucose + cyanidin 5-O-beta-D-glucoside => UDP + cyanidin-3,5-diglucoside. EC 2.4.1.-
12. RXN-8169.c.metaexp.CPD-12575 (rxn24661): UDP-glucose + Cyanidin 3-O-glucoside => UDP + H+ + cyanidin-3,5-diglucoside. EC 2.4.1.-, 2.4.1.298; dG'0 -18.3 +/- 0.5 kcal/mol (eQuilibrator)
13. RXN-8204.c (rxn24686): 4-Coumaroyl-CoA + Cyanidin 3-O-glucoside <=> CoA + H+ + cyanidin 3-(p-coumaroyl)-glucoside. EC 2.3.1.-
14. RXN-8205.c (rxn24687): cyanidin 3-(p-coumaroyl)-glucoside + UDP-GLUCOSE => UDP + Shisonin. EC 2.4.1.-
15. RXN-8205.c.metaexp.CPD-12575 (rxn24688): UDP-glucose + cyanidin 3-(p-coumaroyl)-glucoside => UDP + Shisonin. EC 2.4.1.-

Classes: Anthocyanin Biosynthesis; Flavonoid Biosynthesis; Phenylpropanoid Derivative Biosynthesis; Secondary Metabolite Biosynthesis

Contains: rose anthocyanin biosynthesis I (via cyanidin 5-O-β-D-glucoside); rose anthocyanin biosynthesis II (via cyanidin 3-O-β-D-glucoside); shisonin biosynthesis